KCS1 (SGD:S000002424)
Organism: Saccharomyces cerevisiae S288C
Type: Gene Ontology causal activity model

Annotated activities:
- KCS1 has diphosphoinositol pentakisphosphate kinase activity [direct assay: PMID 11956213]
- KCS1 has inositol hexakisphosphate kinase activity [direct assay: PMID 10574768]
- KCS1 has inositol-1,3,4,5,6-pentakisphosphate kinase activity [direct assay: PMID 10827188]
- KCS1 acts causally upstream of or within intracellular phosphate ion homeostasis [mutant phenotype: PMID 15866881]
- KCS1 acts in inositol phosphate biosynthetic process [direct assay: PMID 10574768]
- KCS1 acts in regulation of inositol phosphate biosynthetic process [mutant phenotype: PMID 23824185]
Other statements:
- KCS1 (located in cytoplasm) [high throughput direct assay: PMID 14562095]